Curated lipid reactions of one Mus musculus enzyme (SwissLipids):

1. H+ + 7-dehydrodesmosterol + NADPH => NADP+ + desmosterol (RHEA:46741)
2. 7-dehydrocholesterol + NADPH + H(+) => cholesterol + NADP(+) (RHEA:23986)

The entry described above is Dhcr7 (7-dehydrocholesterol reductase, O88455), Mus musculus.